MNXR159877: O antigen group O:28ab flippase

Reaction: Cytoplasmic O antigen group O:28ab repeat unit on undecaprenyl diphosphate carrier (MNXM1094396) [side 1] = Cytoplasmic O antigen group O:28ab repeat unit on undecaprenyl diphosphate carrier (MNXM1094396) [side 2]
Mass and charge balanced. Transport between compartments.
Compounds:
- Cytoplasmic O antigen group O:28ab repeat unit on undecaprenyl diphosphate carrier (MNXM1094396; biggM:udcpdpgalnac_b1_3_gal3_b1_4_ribf_qui3nac)

The same reaction in each source database:
- BiGG OA28abF (O antigen group O:28ab flippase): Cytoplasmic O antigen group O:28ab repeat unit on undecaprenyl diphosphate carrier [periplasm] = Cytoplasmic O antigen group O:28ab repeat unit on undecaprenyl diphosphate carrier [cytosol]
